E3 ubiquitin ligase: TNFAIP1 (TNF alpha induced protein 1)
Species: Pongo abelii
Database: UbiBrowser, known E3 ligase substrates
Description: E3 family: BTB_OTHER

Substrates (1):
- RHOA (ras homolog family member A): PMID 22199232
